Organism: Escherichia coli K-12 MG1655
Source: RegulonDB 14.5
Location: 282278-285168, forward strand
Promoter sequences: the transcription start is the capital letter

Genes in order:
1. yagE (b0268): CP4-6 prophage; 2-dehydro-3-deoxygluconate aldolase
2. yagF (b0269): CP4-6 prophage; D-xylonate dehydratase

Transcription units:
- yagE, yagF; repressed by XynR-D-xylonate. Weak evidence, PMID 29087459, 31482281.

Operon: yagEF
